cyclopiazonic acid
Rattus norvegicus, Comparative Toxicogenomics Database, MeSH C000543

Cyclopiazonic acid results in increased expression of protein:
- Star (PMID 22001352)

Interactions in context:
- JUNB mRNA affects the susceptibility to cyclopiazonic acid (PMID 18716665)

Effects on cell and tissue processes:
- cyclopiazonic acid results in increased chemical synaptic transmission, in CA1 Region, Hippocampal, Neurons (PMID 15857686)
- cyclopiazonic acid affects monoatomic cation channel activity, in Cerebral Arteries, Myocytes, Smooth Muscle (PMID 22153976)
- cyclopiazonic acid affects monoatomic cation channel activity, in Cerebral Arteries, Myocytes, Smooth Muscle, Cells, Cultured (PMID 20427713)
